# Nkx3.2-SMAD1-SMAD4-HDAC-Sin3A complex
Organism: Mus musculus
Source: CORUM 5.0

Subunits:
1. Hdac1
2. Nkx3-2
3. Rbbp4
4. Rbbp7
5. Sin3a
6. Smad1
7. Smad4